Target: ZNF160
Organism: Homo sapiens
Identifier: Q9HCG1
Protein name: Zinc finger protein 160

Regulation collected from pathway and interaction resources:
1. Signalling regulators without a cited paper, each activates ZNF160: STK17A [Wang]

Intercellular roles and location: intracellular